MNXR204598: reaction in the MetaNetX namespace

Reaction: PMF [side 1] + Digoxin 16-Glucuronide [side 1] = PMF [side 2] + Digoxin 16-Glucuronide [side 2]
Mass and charge balanced. Transport between compartments.
Compounds:
- PMF (MNXM01; mnx:PMF), H, charge 1, SMILES [H+]
- Digoxin 16-Glucuronide (MNXM1560590; vmhM:digoxin_glc), C47H71O20, charge -1, SMILES CC1OC(OC2CCC3(C)C(CCC4C3CC(O)C3(C)C(C5=CC(=O)OC5)CCC43O)C2)CC(O)C1OC1CC(O)C(OC2CC(O)C(OC3OC(C(=O)[O-])C(O)C(O)C3O)C(C)O2)C(C)O1

The same reaction in each source database:
- VMH DIGOXIN_GLCt2: h [extracellular] + Digoxin 16-Glucuronide [extracellular] => h [cytosol] + Digoxin 16-Glucuronide [cytosol]
- VMH DIGOXIN_GLCt2pp: h [periplasm] + Digoxin 16-Glucuronide [periplasm] => h [cytosol] + Digoxin 16-Glucuronide [cytosol]
